Ncoa7 (MGI:MGI:2444847)
GO-CAM causal activity model. Organism: Mus musculus.

Annotated activities:
- Ncoa7 acts causally upstream of or within negative regulation of peptidyl-cysteine S-nitrosylation [direct assay: PMID 26668325]
- Ncoa7 acts causally upstream of or within negative regulation of cellular response to oxidative stress (occurs in neuron) [direct assay: PMID 26668325]